# NPSR1
Organism: Homo sapiens
Protein name: Neuropeptide S receptor

Ligands in cell-cell communication lists:
- NPS (Neuropeptide S): listed by Baccin 2019 (via LIANA), CellChatDB (via LIANA), CellChatDB v2, CellPhoneDB (via LIANA), CellPhoneDB v5, CellTalkDB, Cellinker (via LIANA), ConnectomeDB2025, Guide to Pharmacology (via LIANA), HPMR (via LIANA), LIANA consensus, LRdb, NicheNet v1, NicheNet v2, OmniPath ligrecextra, Pavlicev 2017, Ramilowski 2015, connectomeDB2020, iTALK; NPS signalling; secreted signaling; Signaling by Neuropeptide precursor; ligand-receptor; secreted ligand; inferred from the human pair; literature supported; stimulation; PMID 19732772, 15312648
- (-)-Morphine: listed by MetaLinksDB; metabolite binding; score 382
- 2-Arachidonyl Glycerol ether: listed by MetaLinksDB; metabolite binding; score 205
- ADCYAP1 (Pituitary adenylate cyclase-activating polypeptide): listed by NicheNet v1; predicted
- ADM (Pro-adrenomedullin): listed by NicheNet v1; predicted
- ADM2 (Protein ADM2): listed by NicheNet v1; predicted
- AGT (Angiotensinogen): listed by NicheNet v1; predicted
- ANXA1 (Annexin A1): listed by NicheNet v1; predicted
- APP (Amyloid-beta precursor protein): listed by NicheNet v1; predicted
- AVP (Vasopressin-neurophysin 2-copeptin): listed by NicheNet v1; predicted
- Acetaldehyde: listed by MetaLinksDB; metabolite binding; score 322
- Acetylcholine: listed by MetaLinksDB; metabolite activation; score 921
- Adenosine: listed by MetaLinksDB; metabolite binding; score 921
- Alfentanil: listed by MetaLinksDB; metabolite binding; score 273
- Amitriptyline: listed by MetaLinksDB; metabolite binding; score 286
- Amoxapine: listed by MetaLinksDB; metabolite binding; score 214
- Amphetamine: listed by MetaLinksDB; metabolite binding; score 275
- Anandamide: listed by MetaLinksDB; metabolite binding; score 211
- CALCA (Calcitonin gene-related peptide 1): listed by NicheNet v1; predicted
- CALCB (Calcitonin gene-related peptide 2): listed by NicheNet v1; predicted
- CCK (Cholecystokinin): listed by NicheNet v1; predicted
- CGA (Glycoprotein hormones alpha chain): listed by NicheNet v1; predicted
- CRH (Corticotropin-releasing hormone): listed by NicheNet v1; predicted
- Carvedilol: listed by MetaLinksDB; metabolite binding; score 274
- Chlorpromazine: listed by MetaLinksDB; metabolite binding; score 267
- Ciprofloxacin: listed by MetaLinksDB; metabolite binding; score 282
- Clenbuterol: listed by MetaLinksDB; metabolite binding; score 276
- Cyclohexylamine: listed by MetaLinksDB; metabolite binding; score 307
- D-Mannose: listed by MetaLinksDB; metabolite binding; score 322
- Desipramine: listed by MetaLinksDB; metabolite binding; score 355
- Dopamine: listed by MetaLinksDB; metabolite binding; score 925
- EDN1 (Endothelin-1): listed by NicheNet v1; predicted
- EDN2 (Endothelin-2): listed by NicheNet v1; predicted
- EDN3 (Endothelin-3): listed by NicheNet v1; predicted
- F2 (Prothrombin): listed by NicheNet v1; predicted
- FSHB (Follitropin subunit beta): listed by NicheNet v1; predicted
- GAST (Gastrin): listed by NicheNet v1; predicted
- GCG (Pro-glucagon): listed by NicheNet v1; predicted
- GHRH (Somatoliberin): listed by NicheNet v1; predicted
- GHRL (Appetite-regulating hormone): listed by NicheNet v1; predicted
- GIP (Gastric inhibitory polypeptide): listed by NicheNet v1; predicted
- GNRH1 (Progonadoliberin-1): listed by NicheNet v1; predicted
- GRP (Gastrin-releasing peptide): listed by NicheNet v1; predicted
- Glycine: listed by MetaLinksDB; metabolite binding; score 283
- HCRT (Hypocretin neuropeptide precursor): listed by NicheNet v1; predicted
- Halothane: listed by MetaLinksDB; metabolite binding; score 800
- Histamine: listed by MetaLinksDB; metabolite binding; score 941; metabolite activation
- IAPP (Islet amyloid polypeptide): listed by NicheNet v1; predicted
- INSL3 (Insulin-like 3): listed by NicheNet v1; predicted
- KISS1 (Metastasis-suppressor KiSS-1): listed by NicheNet v1; predicted
- KNG1 (Kininogen-1): listed by NicheNet v1; predicted
- LHB (Lutropin subunit beta): listed by NicheNet v1; predicted
- NMB (Neuromedin-B): listed by NicheNet v1; predicted
- NMS (Neuromedin-S): listed by NicheNet v1; predicted
- NMU (Neuromedin-U): listed by NicheNet v1; predicted
- NPFF (Pro-FMRFamide-related neuropeptide FF): listed by NicheNet v1; predicted
- NTS (Neurotensin/neuromedin N): listed by NicheNet v1; predicted
- Norepinephrine: listed by MetaLinksDB; metabolite binding; score 922
- Nortriptyline: listed by MetaLinksDB; metabolite binding; score 286
- OXT (Oxytocin-neurophysin 1 proprotein): listed by NicheNet v1; predicted
- Oxymetazoline: listed by MetaLinksDB; metabolite binding; score 270
- PA(16:0/16:0): listed by MetaLinksDB; metabolite binding; score 322
- PE(16:0/16:0): listed by MetaLinksDB; metabolite binding; score 322
- PMCH (Pro-MCH): listed by NicheNet v1; predicted
- POMC (Pro-opiomelanocortin): listed by NicheNet v1; predicted
- PROK1 (Prokineticin-1): listed by NicheNet v1; predicted
- PROK2 (Prokineticin-2): listed by NicheNet v1; predicted
- PTH (Parathyroid hormone): listed by NicheNet v1; predicted
- PTH2 (Tuberoinfundibular peptide of 39 residues): listed by NicheNet v1; predicted
- PTHLH (Parathyroid hormone-related protein): listed by NicheNet v1; predicted
- Palmitic acid: listed by MetaLinksDB; metabolite binding; score 945; metabolite activation
- Polyoxyethylene 40 monostearate: listed by MetaLinksDB; metabolite binding; score 287
- Prazosin: listed by MetaLinksDB; metabolite binding; score 366
- Prostaglandin E1: listed by MetaLinksDB; metabolite binding; score 271
- Prostaglandin E2: listed by MetaLinksDB; metabolite binding; score 928
- QRFP (Orexigenic neuropeptide QRFP): listed by NicheNet v1; predicted
- RLN1 (Prorelaxin H1): listed by NicheNet v1; predicted
- RLN2 (Prorelaxin H2): listed by NicheNet v1; predicted
- RLN3 (Relaxin-3): listed by NicheNet v1; predicted
- Retinal: listed by MetaLinksDB; metabolite binding; score 322
- SAA1 (Serum amyloid A-1 protein): listed by NicheNet v1; predicted
- SCT (Secretin): listed by NicheNet v1; predicted
- Serotonin: listed by MetaLinksDB; metabolite binding; score 928
- TAC1 (Protachykinin-1): listed by NicheNet v1; predicted
- TAC3 (Tachykinin-3): listed by NicheNet v1; predicted
- TRH (Pro-thyrotropin-releasing hormone): listed by NicheNet v1; predicted
- TSHB (Thyrotropin subunit beta): listed by NicheNet v1; predicted
- Tamsulosin: listed by MetaLinksDB; metabolite binding; score 325
- Thioproperazine: listed by MetaLinksDB; metabolite binding; score 275
- Thromboxane A2: listed by MetaLinksDB; metabolite inhibition; score 921
- Thymidine: listed by MetaLinksDB; metabolite binding; score 205
- Trazodone: listed by MetaLinksDB; metabolite binding; score 209
- Trehalose: listed by MetaLinksDB; metabolite binding; score 322
- UTS2 (Urotensin-2): listed by NicheNet v1; predicted
- UTS2B (Urotensin-2B): listed by NicheNet v1; predicted
- Uridine 5'-diphosphate: listed by MetaLinksDB; metabolite binding; score 917
- VIP (VIP peptides): listed by NicheNet v1; predicted
- Valsartan: listed by MetaLinksDB; metabolite binding; score 417; metabolite activation
- XCL1 (Lymphotactin): listed by NicheNet v1; predicted
- XCL2 (Cytokine SCM-1 beta): listed by NicheNet v1; predicted
- beta-Ionone: listed by MetaLinksDB; metabolite binding; score 322